Dacarbazine (JAN/USP/INN)
KEGG drug D00288
Also called: DTIC-Dome (TN)

## Properties
- Formula: C6H10N6O
- Exact mass: 182.0916
- Mol weight: 182.18

## Efficacy
- Antineoplastic, Alkylating agent

## Diseases
- Malignant melanoma
- Hodgkin's disease

## Targets
- DNA
- RNA

## Class
- Antineoplastic
- DG01677  Alkylating agent

## Classification
- Anatomical Therapeutic Chemical (ATC) classification > L ANTINEOPLASTIC AND IMMUNOMODULATING AGENTS > L01 ANTINEOPLASTIC AGENTS > L01A ALKYLATING AGENTS > L01AX Other alkylating agents > L01AX04 Dacarbazine
- USP drug classification > Antineoplastics > Alkylating Agents > Alkylating Agents, Other > Dacarbazine
- Therapeutic category of drugs in Japan > 4  Agents affecting cellular function > 42  Antineoplastics > 421  Alkylating agents > 4219  Others
- Drug groups > Antineoplastic > DG01677  Alkylating agent > DG00680  Dacarbazine

## Comment
- Same as: C06936
- Therapeutic category: 4219
- ATC code: L01AX04
- Chemical structure group: DG00680
- Product (DG00680): D00288<JP/US>

## Cross-references
- CAS: 4342-03-4
- PubChem: 7847354
- LigandBox: D00288
- NIKKAJI: J2.212H
